A biochemical reaction

[Equation]
S-Glutathione-thiohydroximate + H2O <=> S-Cysteinylglycine-thiohydroximate + L-Glutamate

[Substrate-product pairs]
  S-Glutathione-thiohydroximate / S-Cysteinylglycine-thiohydroximate (RC00064)

[Pathways]
  Glucosinolate metabolism (map00966)

This reaction is S-glutathione-thiohydroximate gamma-glutamyl hydrolase.
KEGG reaction R13769

[Enzymes]
  glucosinolate gamma-glutamyl hydrolase (EC 3.4.19.16)

[Orthologs]
  glucosinolate gamma-glutamyl hydrolase (GGP, K22314): Arabidopsis AT2G23960, AT2G23970, GGP1, AT4G30540, GGP3
